Clancy-Rudy Markovian Model of Ion Channels 2001 (CellML model, repository ModelEngineering/ExplorerSB)

Publication: PMID 11334834, PMID 10318671, PMID 10777735, PMID 9349389, PMID 7788872

This CellML model represents the IKrT474I mutant M cell. For more details on the curation status of this model please see this separate notes document.
ABSTRACT: BACKGROUND: A variety of mutations in HERG, the major subunit of the rapidly activating component of the cardiac delayed rectifier I(Kr), have been found to underlie the congenital Long-QT syndrome, LQT2. LQT2 may give rise to severe arrhythmogenic phenotypes leading to sudden cardiac death. OBJECTIVE: We attempt to elucidate the mechanisms by which heterogeneous LQT2 genotypes can lead to prolongation of the action potential duration (APD) and consequently the QT interval on the ECG. METHODS: We develop Markovian models of wild-type (WT) and mutant I(Kr) channels and incorporate these models into a comprehensive model of the cardiac ventricular cell. RESULTS: Using this virtual transgenic cell model, we describe the effects of HERG mutations on the cardiac ventricular action potential (AP) and provide insight into the mechanism by which each defect results in a net loss of repolarizing current and prolongation of APD. CONCLUSIONS: This study demonstrates which mutations can prolong APD sufficiently to generate early afterdepolarizations (EADs), which may trigger life-threatening arrhythmias. The severity of the phenotype is shown to depend on the specific kinetic changes and how they affect I(Kr) during the time course of the action potential. Clarifying how defects in HERG can lead to impaired cellular electrophysiology can improve our understanding of the link between channel structure and cellular function.
The original paper reference is cited below:
Cellular consequences of HERG mutations in the long QT syndrome: precursors to sudden cardiac death, Colleen E. Clancy and Yoram Rudy, 2001, Cardiovascular Research, 50, 301-313. PubMed ID: 11334834

Component membrane
  values: V = -88.68 millivolt, R = 8314 joule per kilomole kelvin, T = 310 kelvin, F = 96485 coulomb per mole, Cm = 0.001 microF, stim_start = 0.1 second, stim_end = 9 second, stim_period = 0.75, stim_duration = 0.002 second, stim_amplitude = -25.5 microA per microF
  I_st = {stim_amplitude if time >= stim_start and time <= stim_end and time - stim_start - floor((time - stim_start) / stim_period) * stim_period <= stim_duration; otherwise 0}
  d(V)/dtime = (-1) / Cm * (i_Na + i_Ca_L + i_Ca_T + i_Kr + i_Ks + i_K_Na + i_K_ATP + i_to + i_K1 + i_Kp + i_NaCa + i_p_Ca + i_Na_b + i_Ca_b + i_NaK + i_ns_Ca + I_st)
  dVdt = (-1) / Cm * (i_Na + i_Ca_L + i_Ca_T + i_Kr + i_Ks + i_K_Na + i_K_ATP + i_to + i_K1 + i_Kp + i_NaCa + i_p_Ca + i_Na_b + i_Ca_b + i_NaK + i_ns_Ca + I_st)
Component fast_sodium_current
  values: g_Na = 18.5 milliS per microF
  i_Na = g_Na * P_O_Na * (V - E_Na)
  E_Na = R * T / F * ln(Nao / Nai)
Component Na_channel_states
  values: P_O_Na = 5.0638e-08, P_C1 = 6.3126e-05, P_C2 = 0.01286, P_C3 = 0.987, P_IF = 4.329e-05, P_IS = 2.0725e-05
  d(P_C3)/dtime = beta_11 * P_C2 - alpha_11 * P_C3
  d(P_C2)/dtime = (-(beta_11 + alpha_12)) * P_C2 + alpha_11 * P_C3 + beta_12 * P_C1
  d(P_C1)/dtime = (-(beta_12 + alpha_13 + beta_3)) * P_C1 + alpha_12 * P_C2 + beta_13 * P_O_Na + alpha_3 * P_IF
  d(P_O_Na)/dtime = (-(alpha_2 + beta_13)) * P_O_Na + beta_2 * P_IF + alpha_13 * P_C1
  d(P_IF)/dtime = (-(beta_2 + alpha_3 + alpha_4)) * P_IF + beta_3 * P_C1 + beta_4 * P_IS + alpha_2 * P_O_Na
  d(P_IS)/dtime = alpha_4 * P_IF - beta_4 * P_IS
  alpha_11 = 3802 / (0.1027 * exp((-V) / 17) + 0.2 * exp((-V) / 150))
  alpha_12 = 3802 / (0.1027 * exp((-V) / 15) + 0.23 * exp((-V) / 150))
  alpha_13 = 3802 / (0.1027 * exp((-V) / 12) + 0.25 * exp((-V) / 150))
  beta_11 = 191.7 * exp((-V) / 20.3)
  beta_12 = 200 * exp((-(V - 5)) / 20.3)
  beta_13 = 220 * exp((-(V - 10)) / 20.3)
  alpha_2 = 9178 * exp(V / 29.68)
  beta_2 = alpha_13 * alpha_2 * alpha_3 / (beta_13 * beta_3)
  alpha_3 = 3.7933e-07 * exp((-V) / 5.2)
  beta_3 = 8.4 + 0.02 * V
  alpha_4 = alpha_2 / 100
  beta_4 = alpha_3
Component L_type_Ca_channel
  values: gamma_Nai = 0.75, gamma_Nao = 0.75, gamma_Ki = 0.75, gamma_Ko = 0.75, P_Ca = 0.00054 cm per second, P_Na = 6.75e-07 cm per second, P_K = 1.93e-07 cm per second, gamma_Cai = 1, gamma_Cao = 0.341
  I_CaCa = P_Ca * 2^2 * V * F^2 / (R * T) * (gamma_Cai * Cai * exp(2 * V * F / (R * T)) - gamma_Cao * Cao) / (exp(2 * V * F / (R * T)) - 1)
  I_CaNa = P_Na * 1^2 * V * F^2 / (R * T) * (gamma_Nai * Nai * exp(1 * V * F / (R * T)) - gamma_Nao * Nao) / (exp(1 * V * F / (R * T)) - 1)
  I_CaK = P_K * 1^2 * V * F^2 / (R * T) * (gamma_Ki * Ki * exp(1 * V * F / (R * T)) - gamma_Ko * Ko) / (exp(1 * V * F / (R * T)) - 1)
  i_CaCa = d * f * f_Ca * I_CaCa
  i_CaNa = d * f * f_Ca * I_CaNa
  i_CaK = d * f * f_Ca * I_CaK
  i_Ca_L = i_CaCa + i_CaK + i_CaNa
Component L_type_Ca_channel_d_gate
  values: d = 3.34188e-06
  E0_d = V + 10
  d_infinity = 1 / (1 + exp((-E0_d) / 6.24))
  tau_d = {0.001 / (0.035 * 6.24) if abs(E0_d) < 1e-05; otherwise 0.001 * d_infinity * (1 - exp((-E0_d) / 6.24)) / (0.035 * E0_d)}
  alpha_d = d_infinity / tau_d
  beta_d = (1 - d_infinity) / tau_d
  d(d)/dtime = alpha_d * (1 - d) - beta_d * d
Component L_type_Ca_channel_f_gate
  values: f = 0.999747
  f_infinity = 1 / (1 + exp((V + 32) / 8)) + 0.6 / (1 + exp((50 - V) / 20))
  tau_f = 0.001 / (0.0197 * exp(-(0.0337 * (V + 10))^2) + 0.02)
  alpha_f = f_infinity / tau_f
  beta_f = (1 - f_infinity) / tau_f
  d(f)/dtime = alpha_f * (1 - f) - beta_f * f
Component L_type_Ca_channel_f_Ca_gate
  values: Km_Ca = 0.0006 millimolar
  f_Ca = 1 / (1 + Cai / Km_Ca)
Component T_type_Ca_channel
  values: g_CaT = 0.05 milliS per microF
  i_Ca_T = g_CaT * b * b * g * (V - E_Ca)
Component T_type_Ca_channel_b_gate
  values: b = 0.000992
  b_inf = 1 / (1 + exp((-(V + 14)) / 10.8))
  tau_b = 0.0037 + 0.0061 / (1 + exp((V + 25) / 4.5))
  d(b)/dtime = (b_inf - b) / tau_b
Component T_type_Ca_channel_g_gate
  values: g = 0.99407
  g_inf = 1 / (1 + exp((V + 60) / 5.6))
  tau_g = {(-0.000875) * V + 0.012 if V <= 0; otherwise 0.012}
  d(g)/dtime = (g_inf - g) / tau_g
Component rapid_delayed_rectifier_potassium_current
  i_Kr = g_Kr * P_O * (V - E_Kr)
  g_Kr = 2.7 * 0.0135 * Ko^0.59
  E_Kr = R * T / F * ln(Ko / Ki)
Component Kr_channel_states
  values: P_O = 8.8075e-09, P_C1 = 9.15215e-08, P_C2 = 4.5382e-08, P_C3 = 4.8516e-06, P_I = 2.7074e-09, alpha_in = 2172 per second, beta_in = 1077 per second
  d(P_C3)/dtime = beta * P_C2 - alpha * P_C3
  d(P_C2)/dtime = (-(beta + alpha_in)) * P_C2 + alpha * P_C3 + beta_in * P_C1
  d(P_C1)/dtime = (-(beta_in + alpha_alpha + alpha_alpha)) * P_C1 + alpha_in * P_C2 + beta_beta * P_O + mu * P_I
  d(P_O)/dtime = (-(beta_beta + beta_i)) * P_O + alpha_alpha * P_C1 + alpha_i * P_I
  d(P_I)/dtime = (-(mu + alpha_i)) * P_I + alpha_alpha * P_C1 + beta_i * P_O
  alpha = 55.5 * exp(0.0554715 * (V + 6))
  beta = 2.357 * exp((-0.036588) * V)
  alpha_alpha = 65.5 * exp(0.0554715 * (V + 25))
  beta_beta = 2.9357 * exp((-0.02158) * V)
  alpha_i = 439 * exp((-0.02352) * (V + 25)) * 4.5 / Ko
  beta_i = 656 * exp(0.000942 * V) * (4.5 / Ko)^0.3
  mu = alpha_i * beta_beta * alpha_alpha / (alpha_alpha * beta_i)
Component slow_delayed_rectifier_potassium_current
  values: PNaK = 0.01833
  E_Ks = R * T / F * ln((Ko + PNaK * Nao) / (Ki + PNaK * Nai))
  g_Ks = 0.433 * (1 + 0.6 / (1 + (3.8e-05 / Cai)^1.4))
  i_Ks = g_Ks * xs1 * xs2 * (V - E_Ks)
Component slow_delayed_rectifier_potassium_current_xs1_gate
  values: xs1 = 0.004497
  xs1_infinity = 1 / (1 + exp((-(V - 1.5)) / 16.7))
  tau_xs1 = 0.001 / (7.19e-05 * (V + 30) / (1 - exp((-0.148) * (V + 30))) + 0.000131 * (V + 30) / (exp(0.0687 * (V + 30)) - 1))
  d(xs1)/dtime = (xs1_infinity - xs1) / tau_xs1
Component slow_delayed_rectifier_potassium_current_xs2_gate
  values: xs2 = 0.00445979
  xs2_infinity = 1 / (1 + exp((-(V - 1.5)) / 16.7))
  tau_xs2 = 4 * 0.001 / (7.19e-05 * (V + 30) / (1 - exp((-0.148) * (V + 30))) + 0.000131 * (V + 30) / (exp(0.0687 * (V + 30)) - 1))
  d(xs2)/dtime = (xs2_infinity - xs2) / tau_xs2
Component time_independent_potassium_current
  g_K1 = 0.75 * sqrt(Ko / 5.4)
  E_K = R * T / F * ln(Ko / Ki)
  i_K1 = g_K1 * K1_infinity * (V - E_K)
Component time_independent_potassium_current_K1_gate
  alpha_K1 = 1020 / (1 + exp(0.2385 * (V - E_K - 59.215)))
  beta_K1 = 1000 * (0.49124 * exp(0.08032 * (V - E_K + 5.476)) + exp(0.06175 * (V - E_K - 594.31))) / (1 + exp((-0.5143) * (V - E_K + 4.753)))
  K1_infinity = alpha_K1 / (alpha_K1 + beta_K1)
Component plateau_potassium_current
  values: g_Kp = 0.00552 milliS per microF
  Kp = 1 / (1 + exp((7.488 - V) / 5.98))
  i_Kp = g_Kp * Kp * (V - E_K)
Component sodium_activated_potassium_current
  values: nKNa = 2.8, kdKNa = 66 millimolar
  g_K_Na = 0 * 0.12848
  pona = 0.85 / (1 + (kdKNa / Nai)^nKNa)
  pov = 0.8 - 0.65 / (1 + exp((V + 125) / 15))
  i_K_Na = g_K_Na * pona * pov * (V - E_K)
Component ATP_sensitive_potassium_current
  values: i_K_ATP_on = 1, nATP = 0.24, nicholsarea = 5e-05, ATPi = 3 millimolar, hATP = 2, kATP = 0.00025 millimolar
  g_K_ATP = i_K_ATP_on * 0.000193 / nicholsarea
  pATP = 1 / (1 + (ATPi / kATP)^hATP)
  GKbaraATP = g_K_ATP * pATP * (Ko / 4)^nATP
  i_K_ATP = GKbaraATP * (V - E_K)
Component transient_outward_current
  g_to = 0 * 0.5
  rvdv = exp(V / 100)
  i_to = g_to * zdv^3 * ydv * rvdv * (V - E_K)
Component transient_outward_current_zdv_gate
  values: zdv = 0.011738
  alpha_zdv = 10000 * exp((V - 40) / 25) / (1 + exp((V - 40) / 25))
  beta_zdv = 10000 * exp((-(V + 90)) / 25) / (1 + exp((-(V + 90)) / 25))
  tau_zdv = 1 / (alpha_zdv + beta_zdv)
  zdv_ss = alpha_zdv / (alpha_zdv + beta_zdv)
  d(zdv)/dtime = (zdv_ss - zdv) / tau_zdv
Component transient_outward_current_ydv_gate
  values: ydv = 0.99998
  alpha_ydv = 15 / (1 + exp((V + 60) / 5))
  beta_ydv = 100 * exp((V + 25) / 5) / (1 + exp((V + 25) / 5))
  tau_ydv = 1 / (alpha_ydv + beta_ydv)
  ydv_ss = alpha_ydv / (alpha_ydv + beta_ydv)
  d(ydv)/dtime = (ydv_ss - ydv) / tau_ydv
Component sarcolemmal_calcium_pump
  values: K_mpCa = 0.0005 millimolar, I_pCa = 1.15 microA per microF
  i_p_Ca = I_pCa * Cai / (K_mpCa + Cai)
Component sodium_background_current
  values: g_Nab = 0.004 milliS per microF
  i_Na_b = g_Nab * (V - E_Na)
Component calcium_background_current
  values: g_Cab = 0.003016 milliS per microF
  E_Ca = R * T / (2 * F) * ln(Cao / Cai)
  i_Ca_b = g_Cab * (V - E_Ca)
Component sodium_potassium_pump
  values: I_NaK = 2.25 microA per microF, K_mNai = 10 millimolar, K_mKo = 1.5 millimolar
  sigma = 1 / 7 * (exp(Nao / 67.3) - 1)
  f_NaK = 1 / (1 + 0.1245 * exp((-0.1) * V * F / (R * T)) + 0.0365 * sigma * exp((-V) * F / (R * T)))
  i_NaK = I_NaK * f_NaK * 1 / (1 + (K_mNai / Nai)^2) * Ko / (Ko + K_mKo)
Component non_specific_calcium_activated_current
  values: K_m_ns_Ca = 0.0012 millimolar
  P_ns_Ca = 0 * 1.75e-07
  I_ns_Na = P_ns_Ca * 1^2 * V * F^2 / (R * T) * (gamma_Nai * Nai * exp(1 * V * F / (R * T)) - gamma_Nao * Nao) / (exp(1 * V * F / (R * T)) - 1)
  I_ns_K = P_ns_Ca * 1^2 * V * F^2 / (R * T) * (gamma_Ki * Ki * exp(1 * V * F / (R * T)) - gamma_Ko * Ko) / (exp(1 * V * F / (R * T)) - 1)
  i_ns_Na = I_ns_Na * 1 / (1 + (K_m_ns_Ca / Cai)^3)
  i_ns_K = I_ns_K * 1 / (1 + (K_m_ns_Ca / Cai)^3)
  i_ns_Ca = i_ns_Na + i_ns_K
Component Na_Ca_exchanger
  values: c1 = 0.00025 microA per microF, c2 = 0.0001 millimolar, gamma = 0.15
  i_NaCa = c1 * exp((gamma - 1) * V * F / (R * T)) * (exp(V * F / (R * T)) * Nai^3 * Cao - Nao^3 * Cai) / (1 + c2 * exp((gamma - 1) * V * F / (R * T)) * (exp(V * F / (R * T)) * Nai^3 * Cao + Nao^3 * Cai))
Component calcium_dynamics
  values: G_rel_max = 60000 per second, G_rel_overload = 4000 per second, tau_tr = 0.18 second, K_mrel = 0.0008 millimolar, delta_Ca_ith = 0.00018 millimolar, CSQN_max = 10 millimolar, K_mCSQN = 0.8 millimolar, K_mup = 0.00092 millimolar, I_up = 8.75 millimolar per second, Ca_NSR_max = 15 millimolar, Cai = 0.00010186 millimolar, Cao = 1.8 millimolar, Ca_JSR = 1.494 millimolar, Ca_NSR = 1.494 millimolar, K_mTn = 0.0005 millimolar, K_mCMDN = 0.00238 millimolar, Tn_max = 0.07 millimolar, CMDN_max = 0.05 millimolar, APtrack = 0, APtrack2 = 0, APtrack3 = 0, Cainfluxtrack = 0, OVRLDtrack = 0, OVRLDtrack2 = 0, OVRLDtrack3 = 0, CSQNthresh = 0.7 millimolar, Logicthresh = 0.98
  V_JSR = 0.0048 / 0.68 * V_myo
  V_NSR = 0.0552 / 0.68 * V_myo
  d(APtrack)/dtime = {100000 * (1 - APtrack) - 500 * APtrack if dVdt > 150000; otherwise (-500) * APtrack}
  d(APtrack2)/dtime = {100000 * (1 - APtrack2) - 500 * APtrack2 if APtrack < 0.2 and APtrack > 0.18; otherwise (-500) * APtrack2}
  d(APtrack3)/dtime = {100000 * (1 - APtrack3) - 500 * APtrack3 if APtrack < 0.2 and APtrack > 0.18; otherwise (-10) * APtrack3}
  d(Cainfluxtrack)/dtime = {(-A_cap) * (i_CaCa + i_Ca_T - i_NaCa + i_p_Ca + i_Ca_b) / (2 * V_myo * F) if APtrack > 0.2; 0 if APtrack2 > 0.01 and APtrack <= 0.2; otherwise (-500) * Cainfluxtrack}
  d(OVRLDtrack)/dtime = {50000 * (1 - OVRLDtrack) if 1 / (1 + K_mCSQN / Ca_NSR) > CSQNthresh and OVRLDtrack3 < 0.37 and APtrack3 < 0.37; otherwise (-500) * OVRLDtrack}
  d(OVRLDtrack2)/dtime = {50000 * (1 - OVRLDtrack2) if OVRLDtrack > Logicthresh and OVRLDtrack2 < Logicthresh; otherwise (-500) * OVRLDtrack2}
  d(OVRLDtrack3)/dtime = {50000 * (1 - OVRLDtrack3) if OVRLDtrack > Logicthresh and OVRLDtrack3 < Logicthresh; otherwise (-10) * OVRLDtrack3}
  G_rel = {G_rel_max * (Cainfluxtrack - delta_Ca_ith) / (K_mrel + Cainfluxtrack - delta_Ca_ith) * (1 - APtrack2) * APtrack2 if Cainfluxtrack > delta_Ca_ith; G_rel_overload * (1 - OVRLDtrack2) * OVRLDtrack2 if Cainfluxtrack <= delta_Ca_ith and OVRLDtrack2 > 0; otherwise 0}
  i_rel = G_rel * (Ca_JSR - Cai)
  i_up = I_up * Cai / (Cai + K_mup)
  K_leak = I_up / Ca_NSR_max
  i_leak = K_leak * Ca_NSR
  i_tr = (Ca_NSR - Ca_JSR) / tau_tr
  d(Ca_JSR)/dtime = 1 / (1 + CSQN_max * K_mCSQN / (K_mCSQN + Ca_JSR)^2) * (i_tr - i_rel)
  d(Ca_NSR)/dtime = (-i_tr) * V_JSR / V_NSR - i_leak + i_up
  d(Cai)/dtime = 1 / (1 + CMDN_max * K_mCMDN / (K_mCMDN + Cai)^2 + Tn_max * K_mTn / (K_mTn + Cai)^2) * ((-A_cap) * (i_CaCa + i_Ca_T - 2 * i_NaCa + i_p_Ca + i_Ca_b) / (2 * V_myo * F) + i_rel * V_JSR / V_myo + (i_leak - i_up) * V_NSR / V_myo)
Component ionic_concentrations
  values: Nai = 10.1134 millimolar, Nao = 132 millimolar, Ki = 140.718 millimolar, Ko = 4.5 millimolar, A_cap = 1.434e-07 mm2, preplength = 0.001 mm, radius = 0.00011 mm
  volume = pi * preplength * radius^2
  V_myo = 0.68 * volume
  d(Nai)/dtime = (-(i_Na + i_CaNa + i_Na_b + i_ns_Na + i_NaCa * 3 + i_NaK * 3)) * A_cap / (V_myo * F)
  d(Ki)/dtime = (-(i_CaK + i_Kr + i_Ks + i_K1 + i_Kp + i_K_Na + i_K_ATP + i_to + i_ns_K + (-i_NaK) * 2)) * A_cap / (V_myo * F)